EC 3.1.26.5: ribonuclease P (BRENDA) (part 10 of 16)
Reaction: endonucleolytic cleavage of RNA, removing 5'-extranucleotides from tRNA precursor

Localisation (continued):
- nucleus; Homo sapiens, Saccharomyces cerevisiae, Xenopus laevis, Schizosaccharomyces pombe, Aspergillus nidulans, Cyanophora paradoxa, Giardia intestinalis, Porphyra purpurea, Reclinomonas americana, Dictyostelium discoideum, Solanum tuberosum, Triticum aestivum, Arabidopsis thaliana, Ostreococcus tauri, Chlamydomonas reinhardtii [Pace 1990, Leontis 1988, Tranguch 1994, Han 1998, Xiao 2002, Gopalan 2002, Thomas 2000b, Perederina 2007, Reiner 2008, Hsieh 2009a, Lai 2010a, Ellis 2009, Marvin 2009, Stamatopoulou 2010, Reiner 2011, Marvin 2011a, Singh 2013, Krehan 2012, Howard 2013, Goessringer 2017, Bonnard 2016]
- nucleus (PRORP2 and PRORP3 are two paralogues of PRORP1); Arabidopsis thaliana [Gobert 2010]
- nucleus (RNase P); Homo sapiens, Saccharomyces cerevisiae [Xiao 2002, Jarrous 2002]
- nucleus (a nuclear-encoded bacterial RNase P protein homologue); Ostreococcus tauri [Lai 2011]
- nucleus (isozyme PRORP1); Trypanosoma brucei [Howard 2013]
- nucleus (nuclear ribozyme form RNase P in nucleoplasm); Homo sapiens [Xiao 2001]
- nucleus (nuclear ribozyme forms MPR and P); Saccharomyces cerevisiae [Xiao 2001]
- nucleus (nucleoplasm, RNase P, all subunits); Homo sapiens [Jarrous 2002]
- nucleus (the RNA subunits of the mitochondrial and nuclear enzymes are identical); Homo sapiens [Gopalan 2002]
- perinuclear space (RNA subunit H1); Homo sapiens [Jarrous 2002]
- ribosome; Escherichia coli [Robertson 1972]
- ribosome (RNase MRP); Homo sapiens, Saccharomyces cerevisiae [Jarrous 2002]

Source tissue:
- breast cancer cell; Homo sapiens [Bassett 2008]
- C-127 cell; Mus musculus [Gopalan 2002]
- embryo; Gallus gallus [Bowman 1980]
- flower bud; Solanum tuberosum [Singh 2013]
- germinated grain (wheat germ S23 extract); Triticum aestivum [Krehan 2012]
- heart; Bos taurus, Gallus gallus [Altman 1989a, Akaboshi 1980, Bowman 1980]
- HeLa cell; Homo sapiens [Altman 1989a, Pace 1990, Gold 1986, Doersen 1985, Xiao 2002, Xiao 2001, Mann 2003, Jarrous 2002, Guerrier-Takada 2002, Reiner 2008, Jiang 2012]
- KB cell (tissue culture); Homo sapiens [Koski 1976]
- leaf; Spinacia oleracea, Solanum tuberosum, Arabidopsis thaliana [Xiao 2001, Thomas 2000a, Singh 2013, Howard 2013]
- liver; Gallus gallus, Rattus norvegicus [Bowman 1980, Jayanthi 1992]
- lymphocyte; Homo sapiens [Vourekas 2009]
- MCF-7 cell; Homo sapiens [Bassett 2008]
- mycelium; Aspergillus nidulans [Altman 2005]

Post-translational modification:
- not a ribonucleoprotein, but a protein enzyme; Homo sapiens [Rossmanith 1998]
- no ribonucleoprotein; Spinacia oleracea, Trypanosoma brucei, Arabidopsis thaliana [Xiao 2002, Thomas 2000a, Taschner 2012, Gobert 2013, Howard 2013]
- no ribonucleoprotein (PRORP1 and 2); Trypanosoma brucei [Howard 2013]
- no ribonucleoprotein (proteinaceous RNase P and chloroplast and mitochondrial enzymes, overview); Ostreococcus tauri [Howard 2013]
- ribonucleoprotein; Homo sapiens, Bos taurus, Saccharomyces cerevisiae, Schizosaccharomyces pombe, Cyanophora paradoxa, Bacillus subtilis, Escherichia coli, Methanothermobacter thermautotrophicus, Nicotiana tabacum, Pyrococcus horikoshii, Staphylococcus aureus, Mus musculus, Trypanosoma sp., Leishmania sp., Solanum tuberosum, Thermus thermophilus, Thermotoga maritima [Altman 1989a, Pace 1990, Xiao 2002, Takagi 2004, Ando 2003, Kurz 2000, Harris 2003, Gopalan 2002, Thomas 2000b, Zahler 2003, Honda 2008, Li 2009, Fujimoto 2008, Hsieh 2009a, Singh 2013, Bai 2012, Goessringer 2012, Reiter 2012]
- ribonucleoprotein (9S RNA is the RNA component of yeast mitochondrial RNase P); Saccharomyces cerevisiae [Hollingsworth 1986]
- ribonucleoprotein (RNA component is not observed to be catalytic by itself); Sulfolobus acidocaldarius [LaGrandeur 1993]
- ribonucleoprotein (RNA structural analysis); Cyanophora paradoxa [Cordier 1999]
- ribonucleoprotein (RNase P RNA is catalytically active in the absence of any protein in the appropriate ionic conditions); Methanothermobacter thermautotrophicus [Andrews 1999]
- ribonucleoprotein (bacterial RNase Ps consist of one RNA and one protein); Bacillus subtilis, Thermotoga maritima [Howard 2013]
- ribonucleoprotein (bacterial-like RNase P and chloroplast and mitochondrial enzymes, overview); Ostreococcus tauri [Howard 2013]
- ribonucleoprotein (cleaves mitochondrial precursor tRNAHis resulting in an 8-bp acceptor stem); Aspergillus nidulans [Lee 1996]
- ribonucleoprotein (composed of a catalytic RNA component and an associated protein moiety); Escherichia coli [Turrini 2012]
- ribonucleoprotein (contains a highly structured RNA of 369 nucleotides); Saccharomyces cerevisiae [Lee 1989]
- ribonucleoprotein (enzyme is a ribonucleoprotein with a large protein part and 1 RNA subunit); Cyanophora paradoxa, Homo sapiens, Saccharomyces cerevisiae [Xiao 2001]
- ribonucleoprotein (generation and characterization of circular Bacillus subtilis RNase P RNA. Activation by RNase P protein); Bacillus subtilis [Puttaraju 1995]
- ribonucleoprotein (in bacteria, the enzyme is a ribonucleoprotein composed of two essential subunits: a catalytic RNA subunit and a single small protein cofactor, P protein, secondary structure and tertiary interactions, overview. The RNA subunit of bacterial RNase P is an efficient catalyst in vitro in the absence of its single protein cofactor, while the protein cofactor is essential for RNase P function in vivo, affecting the structure, function, and kinetics of the holoenzyme under physiological salt conditions); Aquifex aeolicus [Goessringer 2012]
- ribonucleoprotein (most eukaryal nuclear RNase Ps are RNP based, which contain one RNA and at least nine proteins); Homo sapiens, Saccharomyces cerevisiae [Howard 2013]
- ribonucleoprotein (regions required for the interaction of M1 RNA with C5 protein are localized primarily between nucleotide 82 to 96 and 170 to 270 of M1 RNA); Escherichia coli [Vioque 1988]
- ribonucleoprotein (requires a RNA component); Schizosaccharomyces pombe, Homo sapiens, Bos taurus [Kline 1981, Doersen 1985, Akaboshi 1980]
- ribonucleoprotein (ribonuclease P is composed of a catalytically active RNA (PRNA) and a small protein (P protein) subunit); Bacillus subtilis [Hsieh 2010]
- ribonucleoprotein (ribonucleoprotein complex. RNA subunit is required for activity); Rattus norvegicus [Jayanthi 1992]
- ribonucleoprotein (secondary structure of nuclear RNase P RNA); Saccharomyces cerevisiae [Tranguch 1994]
- ribonucleoprotein (the M1 RNA component is essential for the function of the enzyme); Escherichia coli, Bacillus subtilis [Altman 1989a, Gardiner 1980]
- ribonucleoprotein (the RNA moiety can cleave tRNA precursor molecules in buffer containing either 60 mM Mg2+ or 10 mM Mg2+ plus 1 mM spermidine. Under these conditions the protein moiety of the enzymes alone shows no catalytic activity); Bacillus subtilis, Escherichia coli [Guerrier-Takada 1983]
- ribonucleoprotein (the RNA subunit is approximately 400 nucleotides long and makes a precise endonucleolytic cleavage at the mature 5'-terminus of tRNA); Clostridium sporogenes [Roselli 1990]
- ribonucleoprotein (the RNase P RNA lacks essential secondary structures required for the recognition of pre-tRNA and as a result is not catalytically active in vitro); Methanocaldococcus jannaschii [Andrews 1999]
- ribonucleoprotein (the active site resides within the RNA moiety. The protein has a role in electrostatic shielding and aids in an essential conformational change); Salmonella enterica subsp. enterica serovar Typhimurium, Bacillus subtilis, Escherichia coli [Cech 1986]
- ribonucleoprotein (the catalytic activity resides in the RNA component, the protein cofactor affects the rate of the cleavage reaction); Escherichia coli [Altman 1989b]
- ribonucleoprotein (the enzyme consists of a catalytic RNA component and nine essential proteins); Saccharomyces cerevisiae [Khanova 2012]
- ribonucleoprotein (the enzyme is a ribonlucleoprotein, the RNAsubunit, termed P RNA, contains the active site, whereas the smaller protein subunit is required for optimal molecular recognition and catalysis in vitro and is essential in vivo); Escherichia coli [Yandek 2013]
- ribonucleoprotein (the enzyme is a ribonucleoprotein composed of two essential subunits: a catalytic RNA subunit (P RNA, 350-400 nt) and a single small protein cofactor, P protein, secondary structure and tertiary interactions, overview. The RNA subunit of bacterial RNase P is an efficient catalyst in vitro in the absence of its single protein cofactor, while the protein cofactor is essential for RNase P function in vivo, affecting the structure, function, and kinetics of the holoenzyme under physiological salt conditions); Bacillus subtilis, Escherichia coli [Goessringer 2012]
- ribonucleoprotein (the enzyme is a ribonucleoprotein consisting of one protein and one RNA subunit, referred to as C5 and RNase P RNA, respectively); Escherichia coli [Wu 2012]
- ribonucleoprotein (the enzyme is composed of RNA and five proteins (UniProtIDs: O59425, O59150, O59543, and O59248)); Pyrococcus horikoshii [Ishihara 2012]
- ribonucleoprotein (the enzyme is composed of a catalytic RNA (PRNA) and a protein subunit (P protein)); Bacillus subtilis [Koutmou 2011]
- ribonucleoprotein (the enzyme requires an RNA as well as a protein subunit for its in vivo activity); Salmonella enterica subsp. enterica serovar Typhimurium, Bacillus subtilis, Escherichia coli, Cyanophora paradoxa, Aspergillus nidulans, Dictyostelium discoideum, Prochlorothrix hollandica [Cech 1986, Pace 1990, Altman 1989b, Cordier 1999, Lee 1996, Han 1998, Stathopoulos 1995, Fingerhut 1998]
- ribonucleoprotein (the essential enzyme consists of the C5 protein and the catalytic M1 RNA subunits); Escherichia coli [Agrawal 2015]
- ribonucleoprotein (type A enzyme is a ribonucleoprotein and contains a single protein subunit); Escherichia coli [Gopalan 2002]
- ribonucleoprotein (type B enzyme is a ribonucleoprotein and contains a single protein subunit); Bacillus subtilis [Gopalan 2002]

Variants:
- L5.1-L15.1 intradomain contact in the catalytic domain of the prototypic type B RNase P RNA of Bacillus subtilis is crucial for adopting a compact functional conformation. Disruption of the L5.1-L15.1 contact by antisense oligonucleotides or mutation reduces P RNA-alone and holoenzyme activity by one to two orders of magnitude in vitro, largely retards gel mobility of the RNA and further affects the structure of regions P7/P8/P10.1, P15 and L15.2, and abolishes the ability of Bacillus subtilis P RNA to complement a P RNA-deficient Escherichia coli strain; Bacillus subtilis [Walczyk 2016b]
- RNR motif mutations do not alter the kinetics of pre-tRNA cleavage; Bacillus subtilis [Koutmou 2011]
- RNase P activity can be detected with holoenzymes reconstituted with the RNA subunit from Escherichia coli and the protein subunit from Synechocystis 6803 or with the RNA subunit from Synechocystis 6803 and the protein subunit from Escherichia coli; Escherichia coli, Synechocystis sp. [Pascual 1996]
- Trypanosoma brucei proteinaceous enzyme PRORP1 can substitute for yeast nuclear RNase P in vivo; Saccharomyces cerevisiae [Howard 2013]
- binding and catalysis of J5/15 and N(-1) mutants, overview, mutation of the A248 nucleotide results in defects in thermodynamics and in miscleavage of substrates containing 2'deoxy modification at N(-1), compensatory mutation of N(-1) restore correct cleavage activity in reaction with both, the RNA subunit alone and the holoenzyme, influence of nucleotide at position N(-2); Escherichia coli [Zahler 2003]
- change of RNase P RNA function by single base mutation correlates with perturbation of metal ion binding in P4; Escherichia coli [Schmitz 2004]
- complete deletion of the protein subunit is lethal, mutation of P3 loop causes defects in pre-tRNA processing and enzyme RPR1 RNA maturation as well as subunit interaction in vivo; Saccharomyces cerevisiae [Xiao 2002]
- construction of a functional RNase P-based ribozyme, M1GS RNA, that targets the overlapping mRNA region of M80.5 and protease, two murine cytomegalovirus proteins essential for viral replication. Construction of an attenuated strain of Salmonella, which exhibits efficient gene transfer activity and little cytotoxicity and pathogenicity in mice, for delivery of anti-MCMV ribozyme. In MCMV-infected macrophages treated with the constructed attenuated Salmonella strain carrying the functional M1GS RNA construct, a 80-85% reduction in the expression of M80.5/protease and a 2500fold reduction in viral growth is observed. The strain delivers efficiently delivered antiviral M1GS RNA into spleens and livers, leading to substantial expression of the ribozyme without causing significant adverse effects in the animals. MCMV-infected mice treated orally with Salmonella carrying the functional M1GS sequence display reduced viral gene expression, decreased viral titers, and improved survival compared to the untreated mice or mice treated with Salmonella containing control ribozyme sequences; Salmonella sp. [Bai 2011]
- construction of a mutant variant M1GS ribozyme via combined mutations at nucleotide 83 and 340 of RNase P catalytic RNA (G83 -. U83 and G340 -. A340). The mutant ribozyme shows an increase in overall efficiency in cleaving an HIV RNA sequence compared to the wild-type enzyme; Escherichia coli [Zeng 2012]
- construction of a pre-tRNA substrate in which the pro-Rp nonbridging oxygen of the scissile bond is replaced by sulfur; Saccharomyces cerevisiae [Thomas 2000b]
- construction of a rnpA knockout strain (MTea1), deletion of the essential endogenous rnpA copy and simultaneous replacement by a heterologous version of the gene, i.e. by eight rnpA sequences from Proteus mirabilis, Pseudomonas aeruginosa, Acinetobacter baumannii, Neisseria gonorrhoaea, Bacillus subtilis, Streptococcus oralis, Staphylococcus aureus, and Thermotoga maritima. The increasingly divergent versions of the RNase P protein all complement the loss of the endogenous rnpA gene, phylogenetic range of rnpA heterologues, overview; Escherichia coli [Turrini 2012]
- construction of deletion mutants of subunit DRpp29, analysis of interaction of the mutants with RNase P subunit compared to the wild-type subunit DRpp29 and compared to the modeling data, overview; Dictyostelium discoideum [Stamatopoulou 2010]
- construction of mutant enzyme chimeras consisting of either Escherichia coli protein components and Bacillus subtilis RNA component or vice versa; Bacillus subtilis, Escherichia coli [Hansen 2001]
- construction of mutants inactive with pre-4.5S RNA but not with pre-tRNA; Bacteria [Xiao 2001]
- construction of the enzyme-deficient rnpA49 rph-1 mutant strain. Increased levels of the M1 RNA, the enzyme's rNA subunit, partially complement the rnpA49 allele at 42°C. Simultaneous expression of tRNAval(GAC) and tRNAval(UAC) does not suppress the temperature sensitivity of the rnpA49 strain. In contrast, overproduction of the rnpB gene leads to a small improvement in the growth of the rnpA49 rph-1 strain at 42°C; Escherichia coli [Agrawal 2015]
- examining the bases of the J3/4 domain of Escherichia coli ribonuclease P. Replacement, deletion, or insertion, except at G63G64, can be compensated for the presence of a high concentration of magnesium ions above 20 mM; Escherichia coli [Tanaka 2004]
- generation of several enzyme mutants with deleted stem loops in their RNA part. The mutants show reduced activity; Pyrococcus horikoshii [Hara 2011]
- in order to investigate their functional role, six mutants are propared, DELTAP1, DELTAP3, DELTAP8, DELTAP9, DELTAP12, and DELTAP15, in which the stem-loops including helices P1, P3, P8, P9, P12/12.1/12.2, and P15/16 are individually deleted respectively. the mutant proteins are characterized with respect to pre-tRNA cleavage activity in the presence of five proteins and also to the ability to form a complex with the proteins. The results indicate that elimination of the stem-loops results in a reduction of the pre-tRNA cleavage activity. It is further suggested that the stem-loops containing P3 or P15/16 form a binding site for the PhoPop5-PhoRpp30 complex, and that their interaction is closely involved in the structural formation of an active site in PhopRNA; Pyrococcus horikoshii [Ueda 2014]
- mutagenesis of the CR-IV region of the enzyme RPR1 RNA results in large reduction of kcat with little effect on Km; Bacillus subtilis, Escherichia coli [Xiao 2002]
- mutations in yeast RPR1 RNA at the loop regions of eP8 hairpin (eP8m), eP9 hairpin (eP9m), the junction of P4/P7 (jP4/7m), and the junction of P7/eP15 (jP7/15m). The mutation of jP7/15m does not affect cell growth, tRNA processing, or RNase P maturation. Mutants in eP8m, eP9m, and jP4/7m display pronounced growt defects and pre-tRNA processing defects in vivo; Saccharomyces cerevisiae [Xiao 2005]
- ribozyme variant O67 contains a deletion of G336 and mutations of G224G225/A224A225, G230/C230 and A337G and exhibits 20fold higher activity to cleave the TK mRNA sequence than the wild-type ribozyme under both high and low concentrations of Mg2+ ions; Escherichia coli [Kilani 1999]
- seperation of the catalytic domain of the RNA part by cleaving it from the specificity S-domain mediates. Compared to full-length RNase P RNA, the rate constant, kobs, of cleavage of various model RNA hairpin loop substrates.for the truncated RPR is reduced 30 to 13000fold depending on the substrate. Substitution of A248, positioned near the cleavage site in the RNase P-substrate complex, with G in the truncated RNase P RNA results in 30fold improvement in reaction rate. In contrast, strengthening the interaction between the RNase P RNA and the 3'-end of the substrate only had a modest effect. Deleting the S-domain gives a reduction in the rate, but it results in a less erroneous RPR with respect to cleavage site selection; Escherichia coli [Wu 2012]
- temperature-sensitive mutant that is defective in RNase P activity carries a mutant gene that has GC-AT substitutions at positions corresponding to 89 and 365 nucleotides downstream from the 5' terminus of the RNA sequence. Comparing to the wild-type RNA, the mutant RNA is less stable and rapidly degraded in vivo and vitro; Escherichia coli [Sakamoto 1983]
- the use of Ca2+ as catalytic metal ion is enhanced in nucleotide point mutants C70U and U69 deletion in the P4 helix; Escherichia coli [Christian 2002a]
- variant with a point mutation at nucleotide 95 of RNaseP catalytic RNA G95U that increases the rate of cleavage, and another mutation at A200C that enhances substrate binding of the ribozyme; Escherichia coli [Zou 2004]
- wild-type and mutant enzyme structure-function analysis, overview. Point mutations in the conserved protein loop (residues 52-57) have either no or modest effects on catalytic efficiency. Similarly, amino acid changes in the RNR region, which represent the most conserved region of bacterial RNase P proteins, exhibit negligible changes in catalytic efficiency; Thermotoga maritima [Reiter 2012]
- A14V (RPP21 mutant, wild-type RPP21 binds to RPP29 3fold tighter than the mutant); Pyrococcus furiosus [Xu 2009]

References:
[Altman 1989a] Altman, S. Ribonuclease P: an enzyme with a catalytic RNA subunit (1989), Adv. Enzymol. Relat. Areas Mol. Biol., 62, 1-36.
[Cech 1986] Cech, T.R.; Bass, B.L. Biological catalysis by RNA (1986), Annu. Rev. Biochem., 55, 599-629.
[Pace 1990] Pace, N.R.; Smith, D. Ribonuclease P: function and variation (1990), J. Biol. Chem., 265, 3587-3590.
[Altman 1989b] Altman, S.; Baer, M.F.; Bartkiewicz, M.; Gold, H.; Guerrier-Takada, C.; Kirsebom, L.A.; Lumelsky, N.; Peck, K. Catalysis by the RNA subunit of RNase P - a minireview (1989), Gene, 82, 63-64.
[Vioque 1988] Vioque, A.; Arnez, J.; Altman, S. Protein-RNA interactions in the RNase P holoenzyme from Escherichia coli (1988), J. Mol. Biol., 202, 835-848.
[Gold 1986] Gold, H.A.; Altman, S. Reconstitution of RNAase P activity using inactive subunits from E. coli and HeLa cells (1986), Cell, 44, 243-249.
[Guerrier-Takada 1983] Guerrier-Takada, C.; Gardiner, K.; Marsh, T.; Pace, N.; Altman, S. The RNA moiety of ribonuclease P is the catalytic subunit of the enzyme (1983), Cell, 35, 849-857.
[Sakamoto 1983] Sakamoto, H.; Kimura, N.; Nagawa, F.; Shimura, Y. Nucleotide sequence and stability of the RNA component of RNase P from a temperature-sensitive mutant of E. coli (1983), Nucleic Acids Res., 11, 8237-8251.
[Gardiner 1980] Gardiner, K.; Pace, N.R. RNase P of Bacillus subtilis has a RNA component (1980), J. Biol. Chem., 255, 7507-7509.
[Robertson 1972] Robertson, H.D.; Altman, S.; Smith, J.D. Purification and properties of a specific Escherichia coli ribonuclease which cleaves a tyrosine transfer ribonucleic acid precursor (1972), J. Biol. Chem., 247, 5243-5251.
[Koski 1976] Koski, R.A.; Bothwell, A.L.M.; Altman, S. Identification of a ribonuclease P-like activity from human KB cells (1976), Cell, 9, 101-116.
[Leontis 1988] Leontis, N.; DaLio, A.; Strobel, M.; Engelke, D. Effects of tRNA-intron structure on cleavage of precursor tRNAs by RNase P from Saccharomyces cerevisiae (1988), Nucleic Acids Res., 16, 2537-2552.
[Hollingsworth 1986] Hollingsworth, M.J.; Martin, N.C. RNase P activity in the mitochondria of Saccharomyces cerevisiae depends on both mitochondrion and nucleus-encoded components (1986), Mol. Cell. Biol., 6, 1058-1064.
[Lee 1989] Lee, J.Y.; Engelke, D.R. Partial characterization of an RNA component that copurifies with Saccharomyces cerevisiae RNase P (1989), Mol. Cell. Biol., 9, 2536-2543.
[Kilani 1999] Kilani, A.F.; Jo, S.; Kim, J.; Nepomuceno, E.; Trang, P.; Liu, F. Characterization of a RNase P ribozyme variant that efficiently cleaves the mRNA sequences of human herpes simplex virus 1 (1999), Nucleic Acids Symp. Ser., 41, 21-23.
[Kline 1981] Kline, L.; Nishikawa, S.; Soel, D. Partial purification of RNase P from Schizosaccharomyces pombe (1981), J. Biol. Chem., 256, 5058-5063.
[Doersen 1985] Doersen, C.J.; Guerrier-Takada, C.; Altman, S.; Attardi, G. Characterization of an RNase P activity from HeLa cell mitochondria. Comparison with the cytosol RNase P activity (1985), J. Biol. Chem., 260, 5942-5949.
[Akaboshi 1980] Akaboshi, E.; Guerrier-Takada, C.; Altman, S. Veal heart ribonuclease P has an essential RNA component (1980), Biochem. Biophys. Res. Commun., 96, 831-837.
[Bowman 1980] Bowman, E.J.; Altman, S. Identification of ribonuclease P activity from chick embryos (1980), Biochim. Biophys. Acta, 613, 439-447.
[Puttaraju 1995] Puttaraju, M.; Beebe, J.A.; Niranjanakumari, S.; Been, M.D.; Fierke, C.A. Generation and characterization of circular Bacillus subtilis RNase P RNA; activation by RNase P protein (1995), Nucleic Acids Symp. Ser., 33, 92-94.
[Tranguch 1994] Tranguch, A.J.; Kindelberger, D.W.; Rohlman, C.E.; Lee, J.Y.; Engelke, D.R. Structure-sensitive RNA footprinting of yeast nuclear ribonuclease P (1994), Biochemistry, 33, 1778-1787.
[LaGrandeur 1993] LaGrandeur, T.E.; Darr, S.C.; Haas, E.S.; Pace, N.R. Characterization of the RNase P RNA of Sulfolobus acidocaldarius (1993), J. Bacteriol., 175, 5043-5048.
[Jayanthi 1992] Jayanthi, G.P.; van Tuyle, G.C. Characterization of ribonuclease P isolated from rat liver cytosol (1992), Arch. Biochem. Biophys., 296, 264-270.
[Roselli 1990] Roselli, D.M.; Marsh, T.L. Purification and characterization of RNase P from Clostridium sporogenes (1990), Mol. Microbiol., 4, 1393-1400.
[Cordier 1999] Cordier, A.; Schoen, A. Cyanelle RNase P: RNA structure analysis and holoenzyme properties of an organellar ribonucleoprotein enzyme (1999), J. Mol. Biol., 289, 9-20.
[Lee 1996] Lee, Y.C.; Lee, B.J.; Hwang, D.S.; Kang, H.S. Purification and characterization of mitochondrial ribonuclease P from Aspergillus nidulans (1996), Eur. J. Biochem., 235, 289-296.
[Han 1998] Han, S.J.; Lee, B.J.; Kang, H.S. Purification and characterization of the nuclear ribonuclease P of Aspergillus nidulans (1998), Eur. J. Biochem., 251, 244-251.
[Stathopoulos 1995] Stathopoulos, C.; Kalpaxis, D.L.; Drainas, D. Partial purification and characterization of RNase P from Dictyostelium discoideum (1995), Eur. J. Biochem., 228, 976-980.
[Andrews 1999] Andrews, A.J.; Brown, J.W. The partial purification of Methanococcus jannaschii RNase P holoenzyme (1999), Nucleic Acids Symp. Ser., 41, 60-62.
[Pascual 1996] Pascual, A.; Vioque, A. Cloning, purification and characterization of the protein subunit of ribonuclease P from the cyanobacterium Synechocystis sp. PCC 6803 (1996), Eur. J. Biochem., 241, 17-24.
[Rossmanith 1998] Rossmanith, W.; Karwan, R.M. Characterization of human mitochondrial RNase P: novel aspects in tRNA processing (1998), Biochem. Biophys. Res. Commun., 247, 234-241.
[Fingerhut 1998] Fingerhut, C.; Schoen, A. Sequence and functional characterization of RNase P RNA from the chl alb containing cyanobacterium Prochlorothrix hollandica (1998), FEBS Lett., 428, 161-164.
[Xiao 2002] Xiao, S.; Scott, F.; Fierke, C.A.; Engelke, D.R. Eukaryotic ribonuclease P: a plurality of ribonucleoprotein enzymes (2002), Annu. Rev. Biochem., 71, 165-189.
[Takagi 2004] Takagi, H.; Watanabe, M.; Kakuta, Y.; Kamachi, R.; Numata, T.; Tanaka, I.; Kimura, M. Crystal structure of the ribonuclease P protein Ph1877p from hyperthermophilic archaeon Pyrococcus horikoshii OT3 (2004), Biochem. Biophys. Res. Commun., 319, 787-794.
[Ando 2003] Ando, T.; Tanaka, T.; Kikuchi, Y. Comparative analyses of hairpin substrate recognition by Escherichia coli and Bacillus subtilis ribonuclease P ribozymes (2003), Biosci. Biotechnol. Biochem., 67, 1825-1827.
[Kurz 2000] Kurz, J.C.; Fierke, C.A. Ribonuclease P: a ribonucleoprotein enzyme (2000), Curr. Opin. Chem. Biol., 4, 553-558.
[Harris 2003] Harris, M.E.; Christian, E.L. Recent insights into the structure and function of the ribonucleoprotein enzyme ribonuclease P (2003), Curr. Opin. Struct. Biol., 13, 325-333.
[Christian 2002a] Christian, E.L.; Kaye, N.M.; Harris, M.E. Evidence for a polynuclear metal ion binding site in the catalytic domain of ribonuclease P RNA (2002), EMBO J., 21, 2253-2262.
[Gopalan 2002] Gopalan, V.; Vioque, A.; Altman, S. RNase P: variations and uses (2002), J. Biol. Chem., 277, 6759-6762.
[Xiao 2001] Xiao, S.; Houser-Scott, F.; Engelke, D.R. Eukaryotic ribonuclease P: increased complexity to cope with the nuclear pre-tRNA pathway (2001), J. Cell. Physiol., 187, 11-20.
[Mann 2003] Mann, H.; Ben-asouli, Y.; Schein, A.; Moussa, S.; Jarrous, N. Eukaryotic RNase P: role of RNA and protein subunits of a primordial catalytic ribonucleoprotein in RNA-based catalysis (2003), Mol. Cell, 12, 925-935.
[Hansen 2001] Hansen, A.; Pfeiffer, T.; Zuleeg, T.; Limmer, S.; Ciesiolka, J.; Feltens, R.; Hartmann, R.K. Exploring the minimal substrate requirements for trans-cleavage by RNase P holoenzymes from Escherichia coli and Bacillus subtilis (2001), Mol. Microbiol., 41, 131-143.
[Thomas 2000a] Thomas, B.C.; Li, X.; Gegenheimer, P. Chloroplast ribonuclease P does not utilize the ribozyme-type pre-tRNA cleavage mechanism (2000), RNA, 6, 545-553.
[Thomas 2000b] Thomas, B.C.; Chamberlain, J.; Engelke, D.R.; Gegenheimer, P. Evidence for an RNA-based catalytic mechanism in eukaryotic nuclear ribonuclease P (2000), RNA, 6, 554-562.
[Jarrous 2002] Jarrous, N. Human ribonuclease P: subunits, function, and intranuclear localization (2002), RNA, 8, 1-7.
[Guerrier-Takada 2002] Guerrier-Takada, C.; Eder, P.S.; Gopalan, V.; Altman, S. Purification and characterization of Rpp25, an RNA-binding protein subunit of human ribonuclease P (2002), RNA, 8, 290-295.
[Zahler 2003] Zahler, N.H.; Christian, E.L.; Harris, M.E. Recognition of the 5' leader of pre-tRNA substrates by the active site of ribonuclease P (2003), RNA, 9, 734-745.
[Tanaka 2004] Tanaka, T.; Ando, T.; Haga, S.; Kikuchi, Y. Examining the bases of the J3/4 domain of Escherichia coli ribonuclease P (2004), Biosci. Biotechnol. Biochem., 68, 1388-1392.
[Zou 2004] Zou, H.; Lee, J.; Kilani, A.F.; Kim, K.; Trang, P.; Kim, J.; Liu, F. Engineered RNase P ribozymes increase their cleavage activities and efficacies in inhibiting viral gene expression in cells by enhancing the rate of cleavage and binding of the target mRNA (2004), J. Biol. Chem., 279, 32063-32070.
[Schmitz 2004] Schmitz, M. Change of RNase P RNA function by single base mutation correlates with perturbation of metal ion binding in P4 as determined by NMR spectroscopy (2004), Nucleic Acids Res., 32, 6358-6366.
[Altman 2005] Altman, S.; Wesolowski, D.; Guerrier-Takada, C.; Li, Y. RNase P cleaves transient structures in some riboswitches (2005), Proc. Natl. Acad. Sci. USA, 102, 11284-11289.
[Xiao 2005] Xiao, S.; Day-Storms, J.J.; Srisawat, C.; Fierke, C.A.; Engelke, D.R. Characterization of conserved sequence elements in eukaryotic RNase P RNA reveals roles in holoenzyme assembly and tRNA processing (2005), RNA, 11, 885-896.
[Perederina 2007] Perederina, A.; Esakova, O.; Koc, H.; Schmitt, M.E.; Krasilnikov, A.S. Specific binding of a Pop6/Pop7 heterodimer to the P3 stem of the yeast RNase MRP and RNase P RNAs (2007), RNA, 13, 1648-1655.
[Bassett 2008] Bassett, T.; Harpur, B.; Poon, H.Y.; Kuo, K.H.; Lee, C.H. Effective stimulation of growth in MCF-7 human breast cancer cells by inhibition of syntaxin18 by external guide sequence and ribonuclease P (2008), Cancer Lett., 272, 167-175.
[Vourekas 2009] Vourekas, A.; Vryzaki, E.; Toumpeki, C.; Stamatopoulou, V.; Monastirli, A.; Tsambaos, D.; Drainas, D. Partial purification and characterization of RNase P from human peripheral lymphocytes (2009), Exp. Dermatol., 18, 130-133.
[Honda 2008] Honda, T.; Kakuta, Y.; Kimura, K.; Saho, J.; Kimura, M. Structure of an archaeal homolog of the human protein complex Rpp21-Rpp29 that is a key core component for the assembly of active ribonuclease P (2008), J. Mol. Biol., 384, 652-662.
[Li 2009] Li, D.; Willkomm, D.K.; Hartmann, R.K. Minor changes largely restore catalytic activity of archaeal RNase P RNA from Methanothermobacter thermoautotrophicus (2009), Nucleic Acids Res., 37, 231-242.
[Fujimoto 2008] Fujimoto, A.; Suwa, S.; Nagai, Y.; Kikuchi, Y.; Tanaka, T. Subsites for substrate recognition by bacterial ribonuclease P (2008), Nucleic Acids Symp. Ser., 52, 207-208.
[Reiner 2008] Reiner, R.; Krasnov-Yoeli, N.; Dehtiar, Y.; Jarrous, N. Function and assembly of a chromatin-associated RNase P that is required for efficient transcription by RNA polymerase I (2008), PLoS ONE, 3, e4072.
[Hsieh 2009a] Hsieh, J.; Walker, S.C.; Fierke, C.A.; Engelke, D.R. Pre-tRNA turnover catalyzed by the yeast nuclear RNase P holoenzyme is limited by product release (2009), RNA, 15, 224-234.
[Lai 2010a] Lai, L.B.; Vioque, A.; Kirsebom, L.A.; Gopalan, V. Unexpected diversity of RNase P, an ancient tRNA processing enzyme: challenges and prospects (2010), FEBS Lett., 584, 287-296.
[Xu 2009] Xu, Y.; Amero, C.D.; Pulukkunat, D.K.; Gopalan, V.; Foster, M.P. Solution structure of an archaeal RNase P binary protein complex: formation of the 30-kDa complex between Pyrococcus furiosus RPP21 and RPP29 is accompanied by coupled protein folding and highlights critical features for protein-protein and protein-RNA in (2009), J. Mol. Biol., 393, 1043-1055.
[Ellis 2009] Ellis, J.; Brown, J. The RNase P family (2009), RNA Biol., 6, 362-369.
[Marvin 2009] Marvin, M.C.; Engelke, D.R. RNase P: increased versatility through protein complexity? (2009), RNA Biol., 6, 40-42.
[Stamatopoulou 2010] Stamatopoulou, V.; Toumpeki, C.; Tzakos, A.; Vourekas, A.; Drainas, D. Domain architecture of the DRpp29 protein and its interaction with the RNA subunit of Dictyostelium discoideum RNase P (2010), Biochemistry, 49, 10714-10727.
[Hara 2011] Hara, T.; Terada, A.; Yamaguchi, H.; Nakashima, T.; Kakuta, Y.; Kimura, M. The contribution of peripheral stem-loops to the catalytic activity of archaeal RNase P RNA from Pyrococcus horikoshii OT3 (2011), Biosci. Biotechnol. Biochem., 75, 816-819.
[Hsieh 2010] Hsieh, J.; Koutmou, K.S.; Rueda, D.; Koutmos, M.; Walter, N.G.; Fierke, C.A. A divalent cation stabilizes the active conformation of the B. subtilis RNase P x pre-tRNA complex: a role for an inner-sphere metal ion in RNase P (2010), J. Mol. Biol., 400, 38-51.
[Lai 2011] Lai, L.B.; Bernal-Bayard, P.; Mohannath, G.; Lai, S.M.; Gopalan, V.; Vioque, A. A functional RNase P protein subunit of bacterial origin in some eukaryotes (2011), Mol. Genet. Genomics, 286, 359-369.
[Gobert 2010] Gobert, A.; Gutmann, B.; Taschner, A.; Goessringer, M.; Holzmann, J.; Hartmann, R.K.; Rossmanith, W.; Giege, P. A single Arabidopsis organellar protein has RNase P activity (2010), Nat. Struct. Mol. Biol., 17, 740-744.
[Reiner 2011] Reiner, R.; Alfiya-Mor, N.; Berrebi-Demma, M.; Wesolowski, D.; Altman, S.; Jarrous, N. RNA binding properties of conserved protein subunits of human RNase P (2011), Nucleic Acids Res., 39, 5704-5714.
[Bai 2011] Bai, Y.; Gong, H.; Li, H.; Vu, G.P.; Lu, S.; Liu, F. Oral delivery of RNase P ribozymes by Salmonella inhibits viral infection in mice (2011), Proc. Natl. Acad. Sci. USA, 108, 3222-3227.
[Koutmou 2011] Koutmou, K.S.; Day-Storms, J.J.; Fierke, C.A. The RNR motif of B. subtilis RNase P protein interacts with both PRNA and pre-tRNA to stabilize an active conformer (2011), RNA, 17, 1225-1235.
[Marvin 2011a] Marvin, M.C.; Walker, S.C.; Fierke, C.A.; Engelke, D.R. Binding and cleavage of unstructured RNA by nuclear RNase P (2011), RNA, 17, 1429-1440.
[Ueda 2014] Ueda, T.; Yamaguchi, H.; Miyanoshita, M.; Nakashima, T.; Kakuta, Y.; Kimura, M. Characterization of the peripheral structures of archaeal RNase P RNA from Pyrococcus horikoshii OT3 (2014), J. Biochem., 155, 25-33.
[Ishihara 2012] Ishihara, M.; Nishimoto, E.; Yamashita, S.; Kakuta, Y.; Kimura, M. A distinct binding mode of archaeal ribonuclease P proteins to RNA (2012), Biosci. Biotechnol. Biochem., 76, 2335-2337.
[Taschner 2012] Taschner, A.; Weber, C.; Buzet, A.; Hartmann, R.K.; Hartig, A.; Rossmanith, W. Nuclear RNase P of Trypanosoma brucei: a single protein in place of the multicomponent RNA-protein complex (2012), Cell Rep., 2, 19-25.
[Yandek 2013] Yandek, L.E.; Lin, H.C.; Harris, M.E. Alternative substrate kinetics of Escherichia coli ribonuclease P: determination of relative rate constants by internal competition (2013), J. Biol. Chem., 288, 8342-8354.
[Wu 2012] Wu, S.; Kikovska, E.; Lindell, M.; Kirsebom, L.A. Cleavage mediated by the catalytic domain of bacterial RNase P RNA (2012), J. Mol. Biol., 422, 204-214.
[Singh 2013] Singh, A.; Chand, D.; Pattanayak, D. Purification and characterization of potato ribonuclease P (2013), J. Plant Biochem. Biotechnol., 22, 425-433.
[Bai 2012] Bai, Y.; Sunkara, N.; Liu, F. Targeting mRNAs by engineered sequence-specific RNase P ribozymes (2012), Methods Mol. Biol., 848, 357-368.
[Goessringer 2012] Goessringer, M.; Helmecke, D.; Hartmann, R.K. Characterization of RNase P RNA activity (2012), Methods Mol. Biol., 848, 61-72.
[Gobert 2013] Gobert, A.; Pinker, F.; Fuchsbauer, O.; Gutmann, B.; Boutin, R.; Roblin, P.; Sauter, C.; Giege, P. Structural insights into protein-only RNase P complexed with tRNA (2013), Nat. Commun., 4, 1353-1360.
[Reiter 2012] Reiter, N.J.; Osterman, A.K.; Mondragon, A. The bacterial ribonuclease P holoenzyme requires specific, conserved residues for efficient catalysis and substrate positioning (2012), Nucleic Acids Res., 40, 10384-10393.
[Krehan 2012] Krehan, M.; Heubeck, C.; Menzel, N.; Seibel, P.; Schoen, A. RNase MRP RNA and RNase P activity in plants are associated with a Pop1p containing complex (2012), Nucleic Acids Res., 40, 7956-7966.
[Agrawal 2015] Agrawal, A.; Mohanty, B.K.; Kushner, S.R. Processing of the seven valine tRNAs in Escherichia coli involves novel features of RNase P (2015), Nucleic Acids Res., 42, 11166-11179.
[Turrini 2012] Turrini, P.C.; Loveland, J.L.; Dorit, R.L. By any other name: heterologous replacement of the Escherichia coli RNase P protein subunit has in vivo fitness consequences (2012), PLoS ONE, 7, e32456.
[Zeng 2012] Zeng, W.; Chen, Y.C.; Bai, Y.; Trang, P.; Vu, G.P.; Lu, S.; Wu, J.; Liu, F. Effective inhibition of human immunodeficiency virus 1 replication by engineered RNase P ribozyme (2012), PLoS ONE, 7, e51855.
[Howard 2013] Howard, M.J.; Liu, X.; Lim, W.H.; Klemm, B.P.; Fierke, C.A.; Koutmos, M.; Engelke, D.R. RNase P enzymes: divergent scaffolds for a conserved biological reaction (2013), RNA Biol., 10, 909-914.
[Jiang 2012] Jiang, X.; Chen, Y.C.; Gong, H.; Trang, P.; Lu, S.; Liu, F. Ribonuclease P-mediated inhibition of human cytomegalovirus gene expression and replication induced by engineered external guide sequences (2012), RNA Biol., 9, 1186-1195.
[Khanova 2012] Khanova, E.; Esakova, O.; Perederina, A.; Berezin, I.; Krasilnikov, A.S. Structural organizations of yeast RNase P and RNase MRP holoenzymes as revealed by UV-crosslinking studies of RNA-protein interactions (2012), RNA, 18, 720-728.
[Goessringer 2017] Goessringer, M.; Lechner, M.; Brillante, N.; Weber, C.; Rossmanith, W.; Hartmann, R.K. Protein-only RNase P function in Escherichia coli viability, processing defects and differences between PRORP isoenzymes (2017), Nucleic Acids Res., 45, 7441-7454 .
[Bonnard 2016] Bonnard, G.; Gobert, A.; Arrive, M.; Pinker, F.; Salinas-Giege, T.; Giege, P. Transfer RNA maturation in Chlamydomonas mitochondria, chloroplast and the nucleus by a single RNase P protein (2016), Plant J., 87, 270-280 .
[Walczyk 2016b] Walczyk, D.; Willkomm, D.K.; Hartmann, R.K. Bacterial type B RNase P functional characterization of the L5.1-L15.1 tertiary contact and antisense inhibition (2016), RNA, 22, 1699-1709 .